byn (brachyenteron)
Drosophila melanogaster, DroID transcription factor to gene interactions

Targets from REDfly-18-JAN-11 (1):
- otp (orthopedia)
